Simplified outline of the MyD88-signaling pathway by which TLR agonists induce the production of inflammatory mediators
Kinase Drug Discovery – What’s Next in the Field?. Philip Cohen, et al. ACS Chem Biol. ;8(1):96-104. PMC4208300, Figure 3

Simplified outline of the MyD88-signaling pathway by which TLR agonists induce the production of inflammatory mediators. Reasons why the protein kinases highlighted in red may be particularly attractive drug targets are discussed in the text. The activation of TLRs in myeloid cells recruits MyD88 and protein kinases of the IRAK family to the receptor, which induce the E3 ligase TRAF6 to produce Lys63-linked polyubiquitin (K63-pUb) chains and the E3 ligase LUBAC to produce linear pUb chains. The binding of K63-pUb chains to the TAB2 and TAB3 components of TAK1 kinase complex and K63-pUb and/or linear-pUb chains to the NEMO component of the canonical IKK complex is thought to induce conformational changes that activate these protein kinases. The IKKs phosphorylate the inhibitory IκBα component of the transcription factor NFκB and the inhibitory NFκB1/p105 component of the protein kinase Tpl2, triggering the proteasomal degradation of these inhibitors and the activation of NFκB and Tpl2. TAK1 not only initiates the activation of the IKK complex but also activates the pathways that switch on the mitogen-activated protein kinases (MAPKs) termed p38 MAP kinase and c-Jun N-terminal kinases (JNKs), while Tpl2 switches on the signaling pathway that leads to the activation of extracellular signalregulated protein kinases 1 and 2 (ERK1, ERK2). The p38 MAP kinases, JNKs, and ERK1/2, collectively termed MAPKs in the figure, phosphorylate many proteins, which regulate the transcription, translation, processing, and secretion of inflammatory mediators, including the pro-inflammatory cytokines TNFα, IL-6, and IL-12. The protein kinase MK2, which is activated by p38α MAP kinase, stimulates post-transcriptional events required for the production of pro-inflammatory cytokines, such as TNFα and IL-6. The p38α MAP kinase and ERK1/2 also activate the protein kinases MSK1 and MSK2, which phosphorylate the transcription factor CREB, stimulating the transcription of genes encoding anti-inflammatory cytokines, such as IL-10 and IL-1ra. CREB transcriptional activity is greatly enhanced by the coactivator CRTC3 in macrophages. The phosphorylation of CRTC3, which is catalyzed by the SIK subfamily of protein kinases, prevents CRTC3 from activating CREB, restricting the production of IL-10, which can be overcome by inhibition of the SIKs. Following its secretion, IL-10 activates the IL-10 receptor by autocrine and paracrine mechanisms switching on members of the JAK family of protein kinases that phosphorylate and activate the transcription factor STAT3. These lead to the synthesis of proteins that suppress the production of pro-inflammatory cytokines and drive the conversion of classically activated M1 macrophages to regulatory M2b macrophages.

Possible Homo sapiens genes, matched automatically to the figure's text: MYD88, IRAK4, IRAK2, TRAF6, TAB2, TAB3, CRTC3, TNF
